Left side:
- 3-oxosphinganine [3-dehydrosphinganinium(1+)]: CHEBI:58299; formula C18H38NO2, charge 1; SMILES CCCCCCCCCCCCCCCC(=O)[C@@H]([NH3+])CO
- a fatty acyl-CoA [fatty acyl-CoA(4−)]: CHEBI:77636; formula C22H31N7O17P3SR, charge -4; SMILES *C(=O)SCCNC(=O)CCNC(=O)[C@H](O)C(C)(C)COP(=O)([O-])OP(=O)([O-])OC[C@H]1O[C@@H](n2cnc3c(N)ncnc32)[C@H](O)[C@@H]1OP(=O)([O-])[O-]
Right side:
- N-acyl-3-oxosphinganine [N-acyl-3-ketodihydrosphingosine]: CHEBI:189535; formula C19H36NO3R, charge 0; SMILES *C(=O)N[C@@H](CO)C(=O)CCCCCCCCCCCCCCC
- CoA [coenzyme A(4−)]: CHEBI:57287; formula C21H32N7O16P3S, charge -4; SMILES CC(C)(COP(=O)([O-])OP(=O)([O-])OC[C@H]1O[C@@H](n2cnc3c(N)ncnc32)[C@H](O)[C@@H]1OP(=O)([O-])[O-])[C@@H](O)C(=O)NCCC(=O)NCCS
- H(+) [hydron]: CHEBI:15378; formula H, charge 1; SMILES [H+]
Reaction SMILES (left to right): CCCCCCCCCCCCCCCC(=O)[C@@H]([NH3+])CO.*C(=O)SCCNC(=O)CCNC(=O)[C@H](O)C(C)(C)COP(=O)([O-])OP(=O)([O-])OC[C@H]1O[C@@H](N2C=NC3=C2N=CN=C3N)[C@H](O)[C@@H]1OP(=O)([O-])[O-]>>*C(=O)N[C@@H](CO)C(=O)CCCCCCCCCCCCCCC.CC(C)(COP(=O)([O-])OP(=O)([O-])OC[C@H]1O[C@@H](N2C=NC3=C2N=CN=C3N)[C@H](O)[C@@H]1OP(=O)([O-])[O-])[C@@H](O)C(=O)NCCC(=O)NCCS.[H+]
Status: approved, chemically balanced.

Enzymes curated in Swiss-Prot (1 proteins, 1 organisms):
- Caulobacter vibrioides (strain NA1000 / CB15N) (Caulobacter crescentus): bcerS, Bacterial ceramide synthase (A0A0H3C8X0; physiological direction left-to-right; experimental; PMID:34969973)

Literature: PMID:34969973

These participants make up RHEA:70359: 3-oxosphinganine + a fatty acyl-CoA = N-acyl-3-oxosphinganine + CoA + H(+)
General form of 10 reaction(s):
- 3-oxosphinganine + octanoyl-CoA = N-octanoyl-3-oxosphinganine + CoA + H(+) (RHEA:70367)
- 3-oxosphinganine + decanoyl-CoA = N-decanoyl-3-oxosphinganine + CoA + H(+) (RHEA:70371)
- 3-oxosphinganine + dodecanoyl-CoA = N-dodecanoyl-3-oxosphinganine + CoA + H(+) (RHEA:70375)
- 3-oxosphinganine + tetradecanoyl-CoA = N-tetradecanoyl-3-oxosphinganine + CoA + H(+) (RHEA:70379)
- 3-oxosphinganine + hexadecanoyl-CoA = N-hexadecanoyl-3-oxosphinganine + CoA + H(+) (RHEA:70383)
- 3-oxosphinganine + octadecanoyl-CoA = N-octadecanoyl-3-oxosphinganine + CoA + H(+) (RHEA:70387)
- 3-oxosphinganine + eicosanoyl-CoA = N-eicosanoyl-3-oxosphinganine + CoA + H(+) (RHEA:70391)
- 3-oxosphinganine + docosanoyl-CoA = N-docosanoyl-3-ketodihydrosphingosine + CoA + H(+) (RHEA:70395)
- 3-oxosphinganine + tetracosanoyl-CoA = N-tetracosanoyl-3-oxosphinganine + CoA + H(+) (RHEA:70399)
- 3-oxosphinganine + (9Z)-hexadecenoyl-CoA = N-(9Z-hexadecenoyl)-3-oxosphinganine + CoA + H(+) (RHEA:70403)
